Relations of Homo sapiens KIRREL3 in Comparative Toxicogenomics Database, through Pathway Commons
This database curates links between chemicals and genes. Its gene-to-gene pairs are inferred by rule, often only because both genes are linked to the same chemical, so the cited papers may not show a direct effect.

KIRREL3 has its expression controlled by INS [PMID 28628672]; NOG [PMID 27188386].
KIRREL3 is affected by 2-palmitoylglycerol [PMID 37199045]; 3-isobutyl-1-methyl-7H-xanthine [PMID 28628672]; 4,4'-sulfonyldiphenol [PMID 31601247]; 8-Br-cAMP [PMID 22079614]; Aflatoxin B2 alpha [PMID 30157460]; CGP 52608 [PMID 28238834]; S-(1,2-dichlorovinyl)-L-cysteine [PMID 35811015]; aflatoxin B1 [PMID 22100608, 30157460]; atrazine [PMID 22378314]; benzo[a]pyrene [PMID 27901495, 30157460]; benzo[e]pyrene [PMID 30157460]; bis(2-ethylhexyl) phthalate [PMID 31163220]; cadmium atom [PMID 35301059, 37325564]; carbamazepine [PMID 25979313]; cisplatin [PMID 27392435, 27594783]; dexamethasone [PMID 28628672]; dorsomorphin [PMID 27188386]; indometacin [PMID 28628672]; lipopolysaccharide [PMID 35811015]; methapyrilene [PMID 30157460]; methylarsonous acid [PMID 24625837]; nickel sulfate [PMID 22714537]; propanal [PMID 26079696]; rifampicin [PMID 24552687]; silicon dioxide [PMID 25895662].
KIRREL3 is affected by sodium arsenite [PMID 28589171, 29301061]; trichostatin A [PMID 24935251]; valproic acid [PMID 23179753, 24383497, 26272509, 27188386].
KIRREL3 is in a complex with RORA.